YGK1 (SGD:S000003069)
GO-CAM causal activity model. Organism: Saccharomyces cerevisiae S288C.

Annotated activities:
- YGK1 has 5'-deoxynucleotidase activity [PMID 29752939]
- YGK1 has 5'-nucleotidase activity [PMID 29752939]
- YGK1 acts in deoxyribonucleoside monophosphate catabolic process [PMID 29752939]
- YGK1 has zinc ion binding [PMID 30358795]
Other statements:
- YGK1 (located in cytoplasm) [PMID 14562095]
- YGK1 (located in nucleus) [PMID 14562095]